Pathway figure: Advances in combating fungal diseases
Paper: Advances in combating fungal diseases: vaccines on the threshold. Jim E. Cutler, et al. Nat Rev Microbiol. ;5(1):13-28. PMC2214303, F5

Caption: a | In DNA vaccination, the plasmid DNA contains a fungal gene that is often under the control of an active promoter. Other genes can be co-expressed, for example cytokines such as interleukin (IL)-12 that can exert adjuvant effects. The fungal proteins are translated and from the cytosol enter the endogenous route of antigen processing, as shown in . Therefore, this vaccine strategy primes CD8 + T cells, which function by producing T-helper 1 (TH1) cytokines, and perhaps lytic products such as perforin or granulysin. A secretion signal (not shown) can be engineered onto the antigen sequence so that the expressed gene product is exported out of the cell, and thereby enters the exogenous antigen-processing pathway, as shown in , priming CD4+ T cells and their soluble products. b | In vaccination with a protein antigen, the soluble protein and an adjuvant enter the exogenous antigen-processing pathway, which chiefly primes CD4+ T cells. These cells perform helper and regulatory functions by releasing various soluble products, which arm phagocytes, balance the unrestrained vigor of the immune response, and help B cells produce antibody. c | A live attenuated vaccine can enter antigen-presenting cells, especially dendritic cells, by multiple routes. The vaccine primes CD4+ T cells through the exogenous antigen-processing pathway pathway and CD8+ T cells through cross presentation. This engages multiple arms of the immune response, including multiple T-cell subsets and their accompanying products, and B cells and antibody production. GM-CSF, granulocyte–macrophage colony-stimulating factor; IFN, interferon; MHC, major histocompatibility complex; TCR, T-cell receptor; TGF, transforming growth factor; TNF, tumour necrosis factor; T-reg, regulatory T cell.
